Organism: Shewanellaceae
Source: RegPrecise 3
Regulator type: Transcription factor
Regulation mode: activator (repressor)
Genomes: Shewanella piezotolerans WP3 (5 genes); Shewanella frigidimarina NCIMB 400 (3 genes); Shewanella putrefaciens CN-32 (3 genes); Shewanella loihica PV-4 (5 genes); Shewanella amazonensis SB2B (3 genes); Shewanella sp W3-18-1 (3 genes); Shewanella woodyi ATCC 51908 (5 genes); Shewanella pealeana ATCC 700345 (5 genes); Shewanella sediminis HAW-EB3 (5 genes); Shewanella halifaxensis HAW-EB4 (3 genes)
Most common sites: CATCAATTTTATTGATA, TATCAATAAAATTGATA, TTTCAGATTTATTGATA, TATCAGGGTTATTGATG, ATTCAAGAATATTGATA, TATCAATAAGCTTGATA

Regulated gene orthologs, most conserved first:
- focA (Formate efflux transporter (TC 2.A.44 family)): 10 of 10 genomes (swp_1954, Sfri_2470, Sputcn32_2376, Shew_2388, Sama_1500, Sputw3181_1633, Swoo_2880, Spea_1674, Ssed_1710, Shal_2590)
- pflX (hypothetical protein): 10 of 10 genomes (swp_1953, Sfri_2472, Sputcn32_2377, Shew_2389, Sama_1499, Sputw3181_1632, Swoo_2882, Spea_1673, Ssed_1709, Shal_2591)
- pflR (Predicted transcriptional regulator for formate metabolism, LysR family): 10 of 10 genomes (swp_1955, Sfri_2469, Sputcn32_2375, Shew_2387, Sama_1501, Sputw3181_1634, Swoo_2879, Spea_1675, Ssed_1712, Shal_2589)
- pflB (Pyruvate formate-lyase (EC 2.3.1.54)): 5 of 10 genomes (swp_1952, Shew_2390, Swoo_2883, Spea_1672, Ssed_1708)
- pflA (Pyruvate formate-lyase activating enzyme (EC 1.97.1.4)): 5 of 10 genomes (swp_1951, Shew_2391, Swoo_2884, Spea_1671, Ssed_1707)

Regulog: PflR - Shewanellaceae
Biological process: Formate metabolism
Effector: Formate
Regulator family: LysR
